MNXR164682: reaction in the MetaNetX namespace

Reaction: CO2 + 25-O-deacetyl-27-O-demethylrifamycin S + 2 an oxidized ferredoxin [iron-sulfur] cluster + 3 H2O = 2 a reduced ferredoxin [iron-sulfur] cluster + 2 H(+) + O2 + Rif5 intermediate 3
Mass and charge balanced.

The same reaction in each source database:
- MetaCyc RXN-20251: Rif5 intermediate 3 + dioxygen + 2 a reduced ferredoxin [iron-sulfur] cluster + 2 H+ => 25-O-deacetyl-27-O-demethylrifamycin S + CO2 + 3 H2O + 2 an oxidized ferredoxin [iron-sulfur] cluster
